Organism: Mycobacterium ulcerans (strain Agy99)

Sub-pathway: L-threonine from L-aspartate
Step 4 of 5: Homoserine kinase, gene thrB (MUL_3968), UniProt A0PUL4, EC 2.7.1.39
  L-homoserine + ATP = O-phospho-L-homoserine + ADP + H(+) [RHEA:13985]
  Location: Cytoplasm
  Function: Catalyzes the ATP-dependent phosphorylation of L-homoserine to L-homoserine phosphate.
  Evidence for the pathway: by sequence model

Pathway: L-threonine biosynthesis (amino-acid biosynthesis) in Mycobacterium ulcerans (strain Agy99).
